Target: IRF2
Organism: Homo sapiens
Identifier: P14316
Protein name: Interferon regulatory factor 2

Regulation collected from pathway and interaction resources:
IRF2BP1 (Interferon regulatory factor 2-binding protein 1) activates IRF2 [HINT, HPRD, InnateDB, Lit-BM-17, SIGNOR; PMID 12799427, 21903422, 30833792, 33961781]
IRF2BP2 (Interferon regulatory factor 2-binding protein 2) activates IRF2 [HINT, HPRD, InnateDB, Lit-BM-17, SIGNOR; PMID 12799427, 21903422, 30833792, 33961781]
KAT2B (Histone acetyltransferase KAT2B) activates IRF2 [HINT, HPRD, InnateDB, Wang; PMID 10022868, 11304541]
CSNK2A1 (Casein kinase II subunit alpha) acts on IRF2 [HPRD, InnateDB, PhosphoPoint; PMID 9213219]
MYC (Myc proto-oncogene protein) inhibits IRF2 [SPIKE; PMID 17093053]
STAT1 (Signal transducer and activator of transcription 1-alpha/beta) activates IRF2 [HPRD, SIGNOR; PMID 15778351]
Signalling regulators without a cited paper, each activates IRF2: IFNG [Wang]
IRF1 (Interferon regulatory factor 1) induces transcription of IRF2 [ExTRI, FANTOM4, NTNU.Curated, ReMap, TFe, TRRUST, DoRothEA confidence A; PMID 10321737, 12493643, 1431317, 15560761, 7507207, 7630638, 8152803, 9054665]
STAT1 (Signal transducer and activator of transcription 1-alpha/beta) induces transcription of IRF2 [DoRothEA-A, ORegAnno, PAZAR, DoRothEA confidence A; PMID 17558387, 22951020]
AR (Androgen receptor) regulates transcription of IRF2 [HTRIdb; PMID 20610535]
CIITA (MHC class II transactivator) induces transcription of IRF2 [TRRUST; PMID 15950283]
FOXP3 (Forkhead box protein P3) regulates transcription of IRF2 [HTRIdb; PMID 20554955]
MYC (Myc proto-oncogene protein) induces transcription of IRF2 [DoRothEA-A, HTRI, HTRIdb, RegNetwork, TRED, DoRothEA confidence A; PMID 12695333]
PITX1 (Pituitary homeobox 1) represses transcription of IRF2 [TRRUST, DoRothEA confidence D; PMID 12242290]
hsa-miR-18a-5p targets the mRNA of IRF2 [miRTarBase; PMID 26173586]
hsa-miR-204-3p targets the mRNA of IRF2 [miRTarBase; PMID 31934069]
hsa-miR-204-5p targets the mRNA of IRF2 [miRTarBase; PMID 31934069]
hsa-miR-20;hsa-miR-20a targets the mRNA of IRF2 [miRTarBase; PMID 21880628]
hsa-miR-222-3p targets the mRNA of IRF2 [miRTarBase; PMID 37621743]
hsa-miR-520c-3p targets the mRNA of IRF2 [miRTarBase; PMID 28203525]
Binding partners, no direction known: BRD7 [InnateDB, Lit-BM-17; PMID 11025449]; EP300 [HPRD, InnateDB; PMID 11304541]; FOXK1 [HINT, InnateDB, IntAct; PMID 21903422, 33961781]; FOXK2 [HINT, InnateDB, IntAct; PMID 21903422, 33961781]; HCFC1 [HINT, InnateDB; PMID 21903422, 30833792]; HCFC2 [HINT, InnateDB; PMID 21903422, 30833792]; IRF2BPL [HINT, InnateDB; PMID 21903422, 30833792, 33961781]; IRF8 [HPRD, InnateDB; PMID 7768900]; RELA [HPRD, SPIKE; PMID 8550813, 16189514]

Intercellular roles and location: intracellular, intracellular intercellular related